cholesterol biosynthesis (diatoms)

Organisms with evidence: Arabidopsis thaliana, Homo sapiens, Saccharomyces cerevisiae, Bombyx mori, Solanum tuberosum, Solanum lycopersicum
Source: MetaCyc
The source copy stores no step order; order and directions below are inferred from shared metabolites.

Reactions in order:
1. cycloartenol + 6 ferrocytochrome b5 + 3 oxygen + 5 H+ => (3beta,9beta)-4alpha-demethyl-4alpha-carboxy-9,19-cyclolanost-24-en-3-ol + 6 ferricytochrome b5 + 4 H2O (EC 1.14.18.10; RXN-21829)
   enzyme: plant 4,4-dimethylsterol C-4alpha-methyl-monooxygenase, gene not recorded
2. (3beta,9beta)-4alpha-demethyl-4alpha-carboxy-9,19-cyclolanost-24-en-3-ol + NAD+ => 31-norcycloartenone + NADH + CO2 (EC 1.1.1.418; RXN-21830)
   no enzyme is linked to this step in the database
3. NADPH + H+ + 31-norcycloartenone => 4α,14α-dimethyl-9β,19-cyclo-5α-cholest-24-en-3β-ol + NADP+ (EC 1.1.1.270; RXN-21831)
   no enzyme is linked to this step in the database
4. 4α,14α-dimethyl-9β,19-cyclo-5α-cholest-24-en-3β-ol => 4α,14α-dimethyl-5α-cholesta-8,24-dien-3β-ol (EC 5.5.1.9; RXN-11876)
   enzyme: 4α,14α-dimethyl-9β,19-cyclo-5α-cholest-24-en-3β-ol isomerase [Arabidopsis thaliana], encoded by CPI1 (At5g50375)
5. 4α,14α-dimethyl-5α-cholesta-8,24-dien-3β-ol + 3 oxygen + 3 reduced [NADPH-hemoprotein reductase] => 4α-methyl-5α-cholesta-8,14,24-trien-3β-ol + formate + 4 H2O + 3 oxidized [NADPH-hemoprotein reductase] + H+ (EC 1.14.14.154; RXN-11881)
   enzyme: 4α,14α-dimethyl-5α-cholesta-8,24-dien-3β-ol demethylase [Arabidopsis thaliana], encoded by CYP51G1 (At1g11680)
6. 4α-methyl-5α-cholesta-8,14,24-trien-3β-ol + NADPH + H+ => 4α-methyl-5α-cholesta-8,24-dien-3β-ol + NADP+ (EC 1.3.1.70; RXN-11878)
   enzyme: 4α-methyl-5α-cholesta-8,14,24-trien-3β-ol Δ14-sterol reductase [Arabidopsis thaliana], encoded by FK (At3g52940)
7. 4α-methyl-5α-cholesta-8,24-dien-3β-ol + 3 oxygen + 6 ferrocytochrome b5 + 5 H+ => 4α-carboxy-5α-cholesta-8,24-dien-3β-ol + 6 ferricytochrome b5 + 4 H2O (EC 1.14.18.9; RXN-13709)
   enzyme: 4-α-methylzymosterol C4-methyl monooxygenase [Homo sapiens], encoded by MSMO1 (Q15800); located in endoplasmic reticulum membrane, plasma membrane (sensu Animalia)
   enzyme: 4-α-methylzymosterol C4α-methyl monooxygenase [Saccharomyces cerevisiae], encoded by ERG25 (YGR060W)
8. 4α-carboxy-5α-cholesta-8,24-dien-3β-ol + NAD(P)+ => zymosterone + NAD(P)H + CO2 (EC 1.1.1.170; RXN66-318)
   enzyme: 4α-carboxy-5α-cholesta-8,24-dien-3β-ol:NAD(P)+ 3-dehydrogenase (decarboxylating) [Homo sapiens], encoded by NSDHL (Q15738)
   enzyme: 4α-carboxy-5α-cholesta-8,24-dien-3β-ol:NAD(P)+ 3-oxidoreductase (decarboxylating) [Saccharomyces cerevisiae], encoded by ERG26 (YGL001C); located in endoplasmic reticulum lumen
9. H+ + zymosterone + NADPH => zymosterol + NADP+ (EC 1.1.1.270; RXN66-319)
   enzyme: 5α-cholesta-8,24-dien-3-one reductase [Saccharomyces cerevisiae], encoded by ERG27 (YLR100W); located in endoplasmic reticulum lumen
   enzyme: 5α-cholesta-8,24-dien-3-one reductase [Homo sapiens], encoded by HSD17B7 (UNQ2563/PRO6243); located in endoplasmic reticulum membrane
10. zymosterol <=> 5α-cholesta-7,24-dien-3β-ol (EC 5.3.3.5; RXN66-320)
   enzyme: Δ8Δ24-cholestadien-3β-ol Δ7-Δ8-isomerase [Homo sapiens], encoded by EBP (Q15125); inhibited by emopamil (competitive), 2,6-dimethyl-4-tridecyl-morpholine (competitive), 25-azacholesterol (competitive), tamoxifen (competitive)
11. 5α-cholesta-7,24-dien-3β-ol + 2 ferrocytochrome b5 + oxygen + 2 H+ => 7-dehydrodesmosterol + 2 ferricytochrome b5 + 2 H2O (EC 1.14.19.20; RXN-11887)
   enzyme: 5α-cholesta-7,24-dien-3β-ol desaturase, gene not recorded (protein Δ7-sterol-C5-desaturase)
   enzyme: 5α-cholest-7,24-dien-3β-ol,NAD(P)H:oxygen 5-oxidoreductase [Homo sapiens], encoded by SC5DL (O75845); located in endoplasmic reticulum membrane
   enzyme: 5alpha-cholest-7,24-dien-3beta-ol,NAD(P)H:oxygen 5-oxidoreductase [Arabidopsis thaliana], encoded by DWF7
12. 7-dehydrodesmosterol + NADPH + H+ => desmosterol + NADP+ (EC 1.3.1.21; RXN66-27)
   enzyme: 7-dehydrodesmosterol Δ7 reductase [Arabidopsis thaliana], encoded by DWF5 (At1g50430); located in endoplasmic reticulum
   enzyme: 7-dehydrodesmosterol-reductase [Homo sapiens], encoded by DHCR7 (Q9UBM7); located in endoplasmic reticulum membrane
13. desmosterol + NADPH + H+ => cholesterol + NADP+ (EC 1.3.1.72; RXN66-28)
   enzyme: desmosterol reductase [Bombyx mori], encoded by DHCR24 (H9J893); cofactors: FAD; located in endoplasmic reticulum membrane
   enzyme: cholesterol:NADP+ Δ24-oxidoreductase, gene not recorded (protein 24-dehydrocholesterol reductase precursor)
   enzyme: desmosterol side chain reductase [Solanum tuberosum], encoded by SSR2 (A0A0C6G5J6)
   enzyme: desmosterol side chain reductase [Solanum lycopersicum], encoded by SSR2 (A0A0C6G3Q8); located in endoplasmic reticulum membrane
   enzyme: desmosterol reductase [Arabidopsis thaliana], encoded by DWF1 (At3g19820); located in endoplasmic reticulum
   enzyme: cholesterol:NADP+ delta24-oxidoreductase [Homo sapiens], encoded by DHCR24

Genes (17): CPI1, CYP51G1, FK, MSMO1, ERG25, NSDHL, ERG26, ERG27, HSD17B7, EBP, SC5DL, DWF7, DWF5, DHCR7, DHCR24, SSR2, DWF1

Identifier: PWY-8239
Pathway class: Sterol Biosynthesis; Triterpenoid Biosynthesis
Part of: superpathway of sterol biosynthesis in diatoms
Expected taxonomic range: Bacillariophyta
